Curated chemical-gene interactions, Comparative Toxicogenomics Database
Organism: Canis lupus familiaris

Effects on cell and tissue processes:
- the compound results in increased apoptotic process, in Kidney, Epithelial Cells (PMID 12766480)

Compound: Thymidine (MeSH D013936)
